Organism: Francisella philomiragia subsp. philomiragia (strain ATCC 25017 / CCUG 19701 / FSC 153 / O#319-036)

Sub-pathway: lipid IV(A) from (3R)-3-hydroxytetradecanoyl-[acyl-carrier-protein] and UDP-N-acetyl-alpha-D-glucosamine
Step 6 of 6: Tetraacyldisaccharide 4'-kinase, gene lpxK (Fphi_1012), UniProt B0TWX8, EC 2.7.1.130
  a lipid A disaccharide + ATP = a lipid IVA + ADP + H(+) [RHEA:67840]
  Evidence for the pathway: by sequence model

Pathway: lipid IV(A) biosynthesis (glycolipid biosynthesis) in Francisella philomiragia subsp. philomiragia (strain ATCC 25017 / CCUG 19701 / FSC 153 / O#319-036).
